FERM domain-containing protein 7
KEGG ortholog K23971
Symbol: FRMD7

Diseases
  Congenital motor nystagmus (CMN) (H00776)

Functional classification
  KEGG Orthology (KO) > Brite Hierarchies > Protein families: signaling and cellular processes > Cytoskeleton proteins
  Cytoskeleton proteins > Eukaryotic cytoskeleton proteins > Actin filaments / Microfilaments > Actin-binding proteins > Ezrin/Radixin/Moesin

Genes in model organisms
  Homo sapiens (human): FRMD7
  Mus musculus (house mouse): Frmd7
  Rattus norvegicus (rat): Frmd7
  Danio rerio (zebrafish): LOC557811

Cross-references
  TC: 8.A.25.1.5

References
  Li Y et al. Identification of a novel FRMD7 splice variant and functional analysis of two FRMD7 transcripts during human NT2 cell differentiation. Mol Vis 17:2986-96 (2011)
